Ligand: geranylgeranyl diphosphate
Type: metabolite

Targets:
- geranylgeranyl diphosphate synthase [GGPS1] (inhibitor, feedback inhibition; pKi 4.6; human; PMID 16698791)
- mevalonate kinase [MVK] (inhibitor, feedback inhibition, selective; pKi 7.2; human; PMID 9392419)